Selenocysteinyl-tRNA(Sec) biosynthesis in Mannheimia succiniciproducens (strain KCTC 0769BP / MBEL55E)

Class: Aminoacyl-tRNA biosynthesis

Sub-pathway: L-seryl-tRNA(Sec) from L-serine and tRNA(Sec)
Step 1 of 1: Serine--tRNA ligase, gene serS (MS1450), UniProt Q65SK3, EC 6.1.1.11
  tRNA(Ser) + L-serine + ATP = L-seryl-tRNA(Ser) + AMP + diphosphate + H(+) [RHEA:12292]
  tRNA(Sec) + L-serine + ATP = L-seryl-tRNA(Sec) + AMP + diphosphate + H(+) [RHEA:42580]
  Location: Cytoplasm
  Function: Catalyzes the attachment of serine to tRNA(Ser). Is also able to aminoacylate tRNA(Sec) with serine, to form the misacylated tRNA L-seryl-tRNA(Sec), which will be further converted into selenocysteinyl-tRNA(Sec).
  Evidence for the pathway: by sequence model

Sub-pathway: selenocysteinyl-tRNA(Sec) from L-seryl-tRNA(Sec) (bacterial route)
Step 1 of 1: L-seryl-tRNA(Sec) selenium transferase, gene selA (MS2338), UniProt Q65Q15, EC 2.9.1.1
  L-seryl-tRNA(Sec) + selenophosphate + H(+) = L-selenocysteinyl-tRNA(Sec) + phosphate [RHEA:22728]
  Cofactors: pyridoxal 5'-phosphate
  Location: Cytoplasm
  Function: Converts seryl-tRNA(Sec) to selenocysteinyl-tRNA(Sec) required for selenoprotein biosynthesis.
  Evidence for the pathway: by sequence model
